formate to trimethylamine N-oxide electron transfer (MetaCyc pathway)

2 reactions in ModelSEED biochemistry, ordered through shared intermediates.

1. H+ + (CH3)3NO + Menaquinols <=> H2O + (CH3)3N + Menaquinones
  Trimethylamine-N-oxide reductase (menaquinone), rxn26269; EC 1.7.2.3
2. Formate [outside] + 2 H+ [inside] + Menaquinones [inside] <=> CO2 [outside] + H+ [outside] + Menaquinols [inside]
  formate dehydrogenase (menaquinone), rxn46636

Classes: Electron Transfer; Anaerobic Respiration; ; Generation of Precursor Metabolite and Energy